# AT5G57200, putative clathrin assembly protein (Arabidopsis thaliana)

Lipid-related gene in the LIPID MAPS Proteome Database (LMP011189). Gene ID 835826. UniProt Q9LVD8.

Synonyms: MJB24.1; MJB24_1
Alternate names: putative clathrin assembly protein
Similarity: Contains 1 ENTH (epsin N-terminal homology) domain. {ECO:0000255 PROSITE-ProRule:PRU00243}.
Subcellular Location: Membrane, clathrin-coated pit {ECO:0000250}. Golgi apparatus {ECO:0000250}. Cytoplasmic vesicle, clathrin- coated vesicle {ECO:0000250}. Note=Colocalized with clathrin in the Golgi area. {ECO:0000250}.
GO function: 1-phosphatidylinositol binding (IEA)
GO process: clathrin coat assembly (IEA); endocytosis (IEA)
GO component: clathrin coat (IEA); coated pit (IEA); cytoplasmic vesicle (IEA); Golgi apparatus (IEA)
Domains: AP180 N-terminal homology (ANTH) domain; ENTH_VHS; Epsin-like_N; Phosphoinositide-binding clathrin adaptor, domain 2